Text mining of the figure suggests these Homo sapiens genes: ASMT, TPH1, AANAT, SLC38A6

Caption: Proposed pathway on melatonin synthesis in the skin. 1, tryptophan; 2,5-hydroxytryptophan; 3, serotonin(5-hydroxytryptamine); 4, N-acetylserotonin (N-acetyl-5-hydroxytryptamine); 5, melatonin.
Paper: On the Role of Melatonin in Skin Physiology and Pathology. A. Slominski, et al. Endocrine. ;27(2):137-148. PMC1317110, F1
Pathway figure: Proposed pathway on melatonin synthesis in the skin
